ADAM9: pathway-derived functional interactions
Reactome functional interaction network. Organism: Homo sapiens.

ADAM9 acts on [catalysis] COL17A1.
ADAM9 is acted on by [expression control] CEBPB, FOS, JUN.